nitrate reduction I (denitrification)

Source: MetaCyc pathway diagram

Identifier: DENITRIFICATION-PWY

Processes:
1. nitrate + an electron-transfer quinol [plasma membrane] <=> H2O + nitrite + an electron-transfer quinone [plasma membrane]
   catalysed by: respiratory nitrate reductase (NarG, NarI, NarH) (needs or is activated by a [4Fe-4S] iron-sulfur cluster [plasma membrane], guanylyl molybdenum cofactor [plasma membrane], heme b [plasma membrane], a [3Fe-4S] iron-sulfur cluster [plasma membrane]) (inhibited by hydrogen cyanide [plasma membrane], azide [plasma membrane])
2. nitrite + nitrate [outer membrane-bounded periplasmic space] => nitrite [outer membrane-bounded periplasmic space] + nitrate
   catalysed by: NarU [plasma membrane]; NarK [plasma membrane]
3. nitrite [outer membrane-bounded periplasmic space] + 2 H+ [outer membrane-bounded periplasmic space] + a reduced cytochrome c551 [outer membrane-bounded periplasmic space] <=> nitric oxide [outer membrane-bounded periplasmic space] + an oxidized cytochrome c551 [outer membrane-bounded periplasmic space] + H2O [outer membrane-bounded periplasmic space]
   catalysed by: NirS
4. 2 nitric oxide [outer membrane-bounded periplasmic space] + 2 a reduced c-type cytochrome [outer membrane-bounded periplasmic space] + 2 H+ [outer membrane-bounded periplasmic space] <=> 2 an oxidized c-type cytochrome [outer membrane-bounded periplasmic space] + H2O [outer membrane-bounded periplasmic space] + nitrous oxide [outer membrane-bounded periplasmic space]
   catalysed by: CycP [outer membrane-bounded periplasmic space]; Hcy; HAO; sNOR (NorY, NorS); CytS; cNOR (NorC, NorB); nitric oxide reductase (NorB, NorC) (inhibited by a cardiolipin [outer membrane-bounded periplasmic space], a fatty acid [outer membrane-bounded periplasmic space], an L-1-phosphatidyl-sn-glycerol [outer membrane-bounded periplasmic space])
5. 2 a reduced c-type cytochrome [outer membrane-bounded periplasmic space] + nitrous oxide [outer membrane-bounded periplasmic space] + 2 H+ [outer membrane-bounded periplasmic space] => H2O [outer membrane-bounded periplasmic space] + N2 [outer membrane-bounded periplasmic space] + 2 an oxidized c-type cytochrome [outer membrane-bounded periplasmic space]
   catalysed by: NosZ (needs or is activated by Cu2+ [outer membrane-bounded periplasmic space]) (inhibited by azide [outer membrane-bounded periplasmic space], acetylene [outer membrane-bounded periplasmic space], nitric oxide [outer membrane-bounded periplasmic space], hydrogen cyanide [outer membrane-bounded periplasmic space], dithionite [outer membrane-bounded periplasmic space], CO [outer membrane-bounded periplasmic space])
